Reaction: ATP + L-FSddCMP <-> ADP + L-FSddCDP (SABIO-RK)

Homo sapiens: UMP/CMP kinase (EC 2.7.4.14), CMPK1 (P30085). Source: Characterization of human UMP/CMP kinase and its phosphorylation of D- and L-form deoxycytidine analogue monophosphates (PMID 11912132).
  - L-FSddCMP + ATP => L-FSddCDP + ADP; rate law Michaelis-Menten; recombinant; pH 7.5, 37 °C; Km(L-FSddCMP) 0.00025 ± 6.2e-05 M, concentration(L-FSddCMP) 0 to 0.005 M, Vmax 4.95e-05 ± 1.1e-05 mol s^-1 g^-1, concentration(ATP) 0.001 M